Amino-acid degradation in Escherichia coli (strain SE11)

Class: Amino-acid degradation

Member: Gamma-aminobutyraldehyde dehydrogenase, gene patD (ECSE_1526), UniProt B6IAI9, EC 1.2.1.19, 1.2.1.-
  4-aminobutanal + NAD(+) + H2O => 4-aminobutanoate + NADH + 2 H(+) [RHEA:19105]
  5-aminopentanal + NAD(+) + H2O => 5-aminopentanoate + NADH + 2 H(+) [RHEA:61632]
  Function: Catalyzes the oxidation 4-aminobutanal (gamma-aminobutyraldehyde) to 4-aminobutanoate (gamma-aminobutyrate or GABA). This is the second step in one of two pathways for putrescine degradation, where putrescine is converted into 4-aminobutanoate via 4-aminobutanal. Also functions as a 5-aminopentanal dehydrogenase in a a L-lysine degradation pathway to succinate that proceeds via cadaverine, glutarate and L-2-hydroxyglutarate.
  Evidence for the pathway: by sequence model
